Tetradecanoylphorbol Acetate (part 8 of 9)
Mus musculus, Comparative Toxicogenomics Database, MeSH D013755

- Allopurinol inhibits the reaction [Tetradecanoylphorbol Acetate results in increased activity of XDH protein] (PMID 3677084)
- caffeic acid inhibits the reaction [Tetradecanoylphorbol Acetate promotes the reaction [XDH protein results in increased chemical synthesis of Uric Acid]] (PMID 22036979)
- caffeic acid inhibits the reaction [Tetradecanoylphorbol Acetate results in increased activity of XDH protein] (PMID 22036979)
- Fluocinolone Acetonide inhibits the reaction [Tetradecanoylphorbol Acetate results in increased activity of XDH protein] (PMID 3677084)
- Tetradecanoylphorbol Acetate promotes the reaction [XDH protein results in increased chemical synthesis of Uric Acid] (PMID 22036979)
- Tretinoin promotes the reaction [Tetradecanoylphorbol Acetate results in increased activity of XDH protein] (PMID 3677084)
- [Tetradecanoylphorbol Acetate co-treated with [Cadmium Chloride results in increased abundance of Cadmium]] affects the expression of XLR3B mRNA (PMID 31904401)
- [Tetradecanoylphorbol Acetate co-treated with Ionomycin] promotes the reaction [deoxynivalenol results in decreased expression of ZEB1 protein] (PMID 11893416)

Effects on cell and tissue processes:
- [diethyl malate co-treated with Tetradecanoylphorbol Acetate co-treated with Methylcholanthrene] results in increased apoptotic DNA fragmentation, in Embryonic Structures, Cell Line (PMID 24814887)
- S-ethyl glutathione inhibits the reaction [[diethyl malate co-treated with Tetradecanoylphorbol Acetate co-treated with Methylcholanthrene] results in increased apoptotic DNA fragmentation], in Embryonic Structures, Cell Line (PMID 24814887)
- Tetradecanoylphorbol Acetate promotes the reaction [Quercetin results in increased apoptotic DNA fragmentation], in Skin, Cell Line, Tumor (PMID 15538571)
- Tetradecanoylphorbol Acetate results in decreased apoptotic DNA fragmentation, in Spleen, T-Lymphocytes, Cells, Cultured (PMID 8376790)
- Tetradecanoylphorbol Acetate promotes the reaction [Quercetin results in increased apoptotic process], in Skin, Cell Line, Tumor (PMID 15538571)
- Tetradecanoylphorbol Acetate results in decreased apoptotic process, in Spleen, T-Lymphocytes, Cells, Cultured (PMID 8376790)
- Tetradecanoylphorbol Acetate inhibits the reaction [sodium arsenite affects cAMP metabolic process], in Connective Tissue Cells, Cell Line (PMID 8836877)
- Tetradecanoylphorbol Acetate results in decreased cell death, in Embryonic Structures, Cells, Cultured (PMID 2153551)
- [Tetradecanoylphorbol Acetate co-treated with 9,10-Dimethyl-1,2-benzanthracene] promotes the reaction [[Arsenic results in increased cell differentiation] which results in increased expression of IVL protein], in Skin (PMID 38299738)
- [Tetradecanoylphorbol Acetate co-treated with 9,10-Dimethyl-1,2-benzanthracene] results in increased cell differentiation, in Skin (PMID 38299738)
- [[Tetradecanoylphorbol Acetate co-treated with 9,10-Dimethyl-1,2-benzanthracene] results in increased cell differentiation] which results in increased expression of IVL protein, in Skin (PMID 38299738)
- 2-tert-butylhydroquinone affects the reaction [[Tetradecanoylphorbol Acetate co-treated with Ionomycin] results in increased cell maturation], in Killer Cells, Natural (PMID 30171972)
- [Tetradecanoylphorbol Acetate co-treated with Ionomycin] results in increased cell maturation, in Killer Cells, Natural (PMID 30171972)
- morusin inhibits the reaction [Tetradecanoylphorbol Acetate results in increased cell migration], in Epidermis, Cell Line (PMID 28108223)
- Tetradecanoylphorbol Acetate results in increased cell migration, in Epidermis, Cell Line (PMID 28108223)
- 2-(2-amino-3-methoxyphenyl)-4H-1-benzopyran-4-one inhibits the reaction [[diethyl malate co-treated with Tetradecanoylphorbol Acetate co-treated with Methylcholanthrene] results in decreased cell population proliferation], in Embryonic Structures, Cell Line (PMID 24814887)
- Arsenic promotes the reaction [[[Tetradecanoylphorbol Acetate co-treated with 9,10-Dimethyl-1,2-benzanthracene] results in increased cell population proliferation] which results in increased expression of PCNA protein], in Skin (PMID 38299738)
- corosolic acid analog inhibits the reaction [Tetradecanoylphorbol Acetate results in increased cell population proliferation], in Epidermis (PMID 26513295)
- corosolic acid inhibits the reaction [Tetradecanoylphorbol Acetate results in increased cell population proliferation], in Epidermis (PMID 26513295)
- Dexamethasone inhibits the reaction [Tetradecanoylphorbol Acetate results in increased cell population proliferation], in Ear, Epidermis (PMID 29458014)
- Dexamethasone inhibits the reaction [Tetradecanoylphorbol Acetate results in increased cell population proliferation], in Ear, Dermis (PMID 29458014)
- [diethyl malate co-treated with Tetradecanoylphorbol Acetate co-treated with Methylcholanthrene] results in decreased cell population proliferation, in Embryonic Structures, Cell Line (PMID 24814887)
- [Ionomycin co-treated with Tetradecanoylphorbol Acetate] results in increased cell population proliferation, in Spleen, T-Lymphocytes, Cells, Cultured (PMID 1624223)
- maslinic acid analog inhibits the reaction [Tetradecanoylphorbol Acetate results in increased cell population proliferation], in Epidermis (PMID 26513295)
- maslinic acid inhibits the reaction [Tetradecanoylphorbol Acetate results in increased cell population proliferation], in Epidermis (PMID 26513295)
- morusin inhibits the reaction [Tetradecanoylphorbol Acetate results in increased cell population proliferation], in Epidermis, Cell Line (PMID 28108223)
- Oleanolic Acid inhibits the reaction [Tetradecanoylphorbol Acetate results in increased cell population proliferation], in Epidermis (PMID 26513295)
- pyrazolanthrone inhibits the reaction [[diethyl malate co-treated with Tetradecanoylphorbol Acetate co-treated with Methylcholanthrene] results in decreased cell population proliferation], in Embryonic Structures, Cell Line (PMID 24814887)
- Resveratrol inhibits the reaction [Tetradecanoylphorbol Acetate results in increased cell population proliferation], in Skin (PMID 26100520)
- Resveratrol promotes the reaction [Ursolic Acid inhibits the reaction [Tetradecanoylphorbol Acetate results in increased cell population proliferation]], in Skin (PMID 26100520)
- SB 203580 inhibits the reaction [[diethyl malate co-treated with Tetradecanoylphorbol Acetate co-treated with Methylcholanthrene] results in decreased cell population proliferation], in Embryonic Structures, Cell Line (PMID 24814887)
- S-ethyl glutathione inhibits the reaction [[diethyl malate co-treated with Tetradecanoylphorbol Acetate co-treated with Methylcholanthrene] results in decreased cell population proliferation], in Embryonic Structures, Cell Line (PMID 24814887)
- Tetrachlorodibenzodioxin inhibits the reaction [[Ionomycin co-treated with Tetradecanoylphorbol Acetate] results in increased cell population proliferation], in B-Lymphocytes (PMID 7826659)
- [Tetradecanoylphorbol Acetate co-treated with 9,10-Dimethyl-1,2-benzanthracene] results in increased cell population proliferation, in Skin (PMID 38299738)
- [[Tetradecanoylphorbol Acetate co-treated with 9,10-Dimethyl-1,2-benzanthracene] results in increased cell population proliferation] which results in increased expression of PCNA protein, in Skin (PMID 38299738)
- [Tetradecanoylphorbol Acetate co-treated with Cadmium Chloride] results in increased cell population proliferation, in Embryo, Mammalian, Fibroblasts, Cell Line (PMID 27432484)
- [Tetradecanoylphorbol Acetate co-treated with Ionomycin] results in increased cell population proliferation, in B-Lymphocytes (PMID 7826659)
- Tetradecanoylphorbol Acetate inhibits the reaction [Dinoprostone results in decreased cell population proliferation], in Spleen, Cells (PMID 10524228)
- Tetradecanoylphorbol Acetate inhibits the reaction [taiwanin C results in decreased cell population proliferation], in Mouth, Tumor Cells, Cultured (PMID 26537528)
- Tetradecanoylphorbol Acetate results in decreased cell population proliferation, in Bone Marrow, Mast Cells (PMID 1932749)
- Tetradecanoylphorbol Acetate results in increased cell population proliferation, in Epidermis (PMID 26513295)
- Tetradecanoylphorbol Acetate results in increased cell population proliferation, in Skin (PMID 26100520)
- Tetradecanoylphorbol Acetate results in increased cell population proliferation, in Epidermis, Cell Line (PMID 28108223)
- Tetradecanoylphorbol Acetate results in increased cell population proliferation, in Ear, Epidermis (PMID 29458014)
- Tetradecanoylphorbol Acetate results in increased cell population proliferation, in Ear, Dermis (PMID 29458014)
- Ursolic Acid inhibits the reaction [Tetradecanoylphorbol Acetate results in increased cell population proliferation], in Epidermis (PMID 26513295)
- Ursolic Acid inhibits the reaction [Tetradecanoylphorbol Acetate results in increased cell population proliferation], in Skin (PMID 26100520)
- Ursolic Acid promotes the reaction [Resveratrol inhibits the reaction [Tetradecanoylphorbol Acetate results in increased cell population proliferation]], in Skin (PMID 26100520)
- morusin inhibits the reaction [Tetradecanoylphorbol Acetate results in decreased cell-substrate adhesion], in Epidermis, Cell Line (PMID 28108223)
- Tetradecanoylphorbol Acetate results in decreased cell-substrate adhesion, in Epidermis, Cell Line (PMID 28108223)
- Tetradecanoylphorbol Acetate results in decreased cellular metabolic process, in Liver, Cell Line, Tumor (PMID 24481452)
- tempol inhibits the reaction [Tetradecanoylphorbol Acetate results in increased cellular respiration], in Neutrophils (PMID 29183754)
- tempol inhibits the reaction [[Tetradecanoylphorbol Acetate results in increased neutrophil activation] which results in increased cellular respiration], in Neutrophils (PMID 29183754)
- Tetradecanoylphorbol Acetate results in increased cellular respiration, in Neutrophils (PMID 29183754)
- [Tetradecanoylphorbol Acetate results in increased neutrophil activation] which results in increased cellular respiration, in Neutrophils (PMID 29183754)
- Tetradecanoylphorbol Acetate inhibits the reaction [sodium arsenite affects cellular response to sodium arsenite], in Connective Tissue Cells, Cell Line (PMID 8836877)
- Tetradecanoylphorbol Acetate inhibits the reaction [sodium arsenite affects cellular response to stress], in Connective Tissue Cells, Cell Line (PMID 8836877)
- Tetradecanoylphorbol Acetate inhibits the reaction [[Acetone co-treated with Ether co-treated with Water] results in increased chemosensory behavior], in Skin (PMID 29669290)
- Tetradecanoylphorbol Acetate inhibits the reaction [Chloroquine results in increased chemosensory behavior], in Skin (PMID 29669290)
- Tetradecanoylphorbol Acetate inhibits the reaction [sodium arsenite affects choline metabolic process], in Connective Tissue Cells, Cell Line (PMID 8836877)
- [Tetradecanoylphorbol Acetate co-treated with Cadmium Chloride] results in decreased contact inhibition, in Embryo, Mammalian, Fibroblasts, Cell Line (PMID 27432484)
- tempol inhibits the reaction [Tetradecanoylphorbol Acetate results in increased defense response to bacterium], in Neutrophils (PMID 29183754)
- tempol inhibits the reaction [[Tetradecanoylphorbol Acetate results in increased neutrophil activation] which results in increased defense response to bacterium], in Neutrophils (PMID 29183754)
- Tetradecanoylphorbol Acetate results in increased defense response to bacterium, in Neutrophils (PMID 29183754)
- [Tetradecanoylphorbol Acetate results in increased neutrophil activation] which results in increased defense response to bacterium, in Neutrophils (PMID 29183754)
- geraniol inhibits the reaction [Tetradecanoylphorbol Acetate results in increased DNA biosynthetic process], in Skin (PMID 22760862)
- Tetradecanoylphorbol Acetate results in increased DNA biosynthetic process, in Skin (PMID 22760862)
- morusin inhibits the reaction [Tetradecanoylphorbol Acetate results in increased filopodium assembly], in Epidermis, Cell Line (PMID 28108223)
- Tetradecanoylphorbol Acetate results in increased filopodium assembly, in Epidermis, Cell Line (PMID 28108223)
- 2-(2-amino-3-methoxyphenyl)-4H-1-benzopyran-4-one inhibits the reaction [Tetradecanoylphorbol Acetate results in decreased gap junction channel activity], in Leydig Cells (PMID 30668803)
- calphostin C inhibits the reaction [Tetradecanoylphorbol Acetate results in decreased gap junction channel activity], in Leydig Cells (PMID 30668803)
- Tetradecanoylphorbol Acetate results in decreased gap junction channel activity, in Leydig Cells (PMID 30668803)
- Tetradecanoylphorbol Acetate results in decreased gap junction channel activity, in Sertoli Cells (PMID 30668803)
- 2-(2-amino-3-methoxyphenyl)-4H-1-benzopyran-4-one inhibits the reaction [Tetradecanoylphorbol Acetate results in decreased gap junction-mediated intercellular transport], in Sertoli Cells, Cell Line (PMID 35413382)
- 4-(4-fluorophenyl)-2-(4-hydroxyphenyl)-5-(4-pyridyl)imidazole inhibits the reaction [Tetradecanoylphorbol Acetate results in decreased gap junction-mediated intercellular transport], in Sertoli Cells, Cell Line (PMID 35413382)
- Tetradecanoylphorbol Acetate results in decreased gap junction-mediated intercellular transport, in Sertoli Cells, Cell Line (PMID 35413382)
- diethyl maleate inhibits the reaction [[Tetradecanoylphorbol Acetate co-treated with Methylcholanthrene] results in increased glutathione biosynthetic process], in Embryonic Structures, Cell Line (PMID 24814887)
- geraniol inhibits the reaction [Tetradecanoylphorbol Acetate results in decreased glutathione biosynthetic process], in Skin (PMID 22760862)
- morusin inhibits the reaction [Tetradecanoylphorbol Acetate results in decreased glutathione biosynthetic process], in Epidermis, Cell Line (PMID 28108223)
- S-ethyl glutathione inhibits the reaction [diethyl maleate inhibits the reaction [[Tetradecanoylphorbol Acetate co-treated with Methylcholanthrene] results in increased glutathione biosynthetic process]], in Embryonic Structures, Cell Line (PMID 24814887)
- [Tetradecanoylphorbol Acetate co-treated with Methylcholanthrene] results in increased glutathione biosynthetic process, in Embryonic Structures, Cell Line (PMID 24814887)
- Tetradecanoylphorbol Acetate results in decreased glutathione biosynthetic process, in Epidermis, Cell Line (PMID 28108223)
- Tetradecanoylphorbol Acetate results in decreased glutathione biosynthetic process, in Skin (PMID 22760862)
- [9,10-Dimethyl-1,2-benzanthracene co-treated with Tetradecanoylphorbol Acetate] affects glutathione metabolic process, in Skin (PMID 32662567)
- [[9,10-Dimethyl-1,2-benzanthracene co-treated with Tetradecanoylphorbol Acetate] affects glutathione metabolic process] which results in decreased abundance of Glutathione, in Skin (PMID 32662567)
- beta-elemene inhibits the reaction [[[9,10-Dimethyl-1,2-benzanthracene co-treated with Tetradecanoylphorbol Acetate] affects glutathione metabolic process] which results in decreased abundance of Glutathione], in Skin (PMID 32662567)
- geraniol inhibits the reaction [Tetradecanoylphorbol Acetate results in increased glutathione metabolic process], in Skin (PMID 23399806)
- geraniol inhibits the reaction [[Tetradecanoylphorbol Acetate results in increased glutathione metabolic process] which results in decreased abundance of Glutathione], in Skin (PMID 23399806)
- Tetradecanoylphorbol Acetate results in increased glutathione metabolic process, in Skin (PMID 23399806)
- [Tetradecanoylphorbol Acetate results in increased glutathione metabolic process] which results in decreased abundance of Glutathione, in Skin (PMID 23399806)
- geraniol inhibits the reaction [Tetradecanoylphorbol Acetate results in increased glutathione peroxidase activity], in Skin (PMID 22760862)
- Tetradecanoylphorbol Acetate results in increased glutathione peroxidase activity, in Skin (PMID 22760862)
- geraniol inhibits the reaction [Tetradecanoylphorbol Acetate results in increased glutathione transferase activity], in Skin (PMID 22760862)
- Tetradecanoylphorbol Acetate results in increased glutathione transferase activity, in Skin (PMID 22760862)
- Plant Extracts inhibits the reaction [[Tetradecanoylphorbol Acetate co-treated with Calcimycin] results in increased histamine secretion by mast cell], in Mast Cells, Cell Line (PMID 24216625)
- [Tetradecanoylphorbol Acetate co-treated with Calcimycin] results in increased histamine secretion by mast cell, in Mast Cells, Cell Line (PMID 24216625)
- decursin inhibits the reaction [Tetradecanoylphorbol Acetate results in increased inflammatory response], in Ear (PMID 31351099)
- Dexamethasone inhibits the reaction [Tetradecanoylphorbol Acetate results in increased inflammatory response], in Ear (PMID 29458014)
- [Glucaric Acid co-treated with Resveratrol] inhibits the reaction [[Tetradecanoylphorbol Acetate co-treated with 9,10-Dimethyl-1,2-benzanthracene] affects inflammatory response], in Skin (PMID 23835587)
- [Glucaric Acid co-treated with Ursolic Acid] inhibits the reaction [[Tetradecanoylphorbol Acetate co-treated with 9,10-Dimethyl-1,2-benzanthracene] affects inflammatory response], in Skin (PMID 23835587)
- Glucaric Acid inhibits the reaction [[Tetradecanoylphorbol Acetate co-treated with 9,10-Dimethyl-1,2-benzanthracene] affects inflammatory response], in Skin (PMID 23835587)
- Resveratrol inhibits the reaction [[Tetradecanoylphorbol Acetate co-treated with 9,10-Dimethyl-1,2-benzanthracene] affects inflammatory response], in Skin (PMID 23835587)
- [Tetradecanoylphorbol Acetate co-treated with 9,10-Dimethyl-1,2-benzanthracene] affects inflammatory response, in Skin (PMID 23835587)
- Tetradecanoylphorbol Acetate results in increased inflammatory response, in Ear (PMID 29458014, 31351099)
- Ursolic Acid inhibits the reaction [[Tetradecanoylphorbol Acetate co-treated with 9,10-Dimethyl-1,2-benzanthracene] affects inflammatory response], in Skin (PMID 23835587)
- Tetradecanoylphorbol Acetate inhibits the reaction [sodium arsenite affects inositol phosphate metabolic process], in Connective Tissue Cells, Cell Line (PMID 8836877)
- [Arsenic co-treated with Tetradecanoylphorbol Acetate co-treated with 9,10-Dimethyl-1,2-benzanthracene] results in decreased keratinocyte proliferation, in Keratinocytes (PMID 38299738)
- [[Arsenic co-treated with Tetradecanoylphorbol Acetate co-treated with 9,10-Dimethyl-1,2-benzanthracene] results in decreased keratinocyte proliferation] which results in decreased expression of KRT5 protein, in Keratinocytes (PMID 38299738)
- tempol inhibits the reaction [Tetradecanoylphorbol Acetate results in increased kinase activity], in Neutrophils (PMID 29183754)
- tempol inhibits the reaction [[Tetradecanoylphorbol Acetate results in increased neutrophil activation] which results in increased kinase activity], in Neutrophils (PMID 29183754)
- Tetradecanoylphorbol Acetate results in increased kinase activity, in Neutrophils (PMID 29183754)
- [Tetradecanoylphorbol Acetate results in increased neutrophil activation] which results in increased kinase activity, in Neutrophils (PMID 29183754)
- morusin inhibits the reaction [Tetradecanoylphorbol Acetate results in increased lamellipodium assembly], in Epidermis, Cell Line (PMID 28108223)
- Tetradecanoylphorbol Acetate results in increased lamellipodium assembly, in Epidermis, Cell Line (PMID 28108223)
- [9,10-Dimethyl-1,2-benzanthracene co-treated with Tetradecanoylphorbol Acetate] affects L-ascorbic acid metabolic process, in Skin (PMID 32662567)
- [[9,10-Dimethyl-1,2-benzanthracene co-treated with Tetradecanoylphorbol Acetate] affects L-ascorbic acid metabolic process] which results in decreased abundance of Ascorbic Acid, in Skin (PMID 32662567)
- beta-elemene inhibits the reaction [[[9,10-Dimethyl-1,2-benzanthracene co-treated with Tetradecanoylphorbol Acetate] affects L-ascorbic acid metabolic process] which results in decreased abundance of Ascorbic Acid], in Skin (PMID 32662567)
- coniferaldehyde inhibits the reaction [Tetradecanoylphorbol Acetate results in increased leukocyte migration involved in inflammatory response], in Ear (PMID 27378624)
- corosolic acid analog inhibits the reaction [Tetradecanoylphorbol Acetate results in increased leukocyte migration involved in inflammatory response], in Dermis, T-Lymphocytes (PMID 26513295)
- corosolic acid inhibits the reaction [Tetradecanoylphorbol Acetate results in increased leukocyte migration involved in inflammatory response], in Dermis, T-Lymphocytes (PMID 26513295)
- Dexamethasone inhibits the reaction [Tetradecanoylphorbol Acetate results in increased leukocyte migration involved in inflammatory response], in Dermis (PMID 29458014)
- geraniol inhibits the reaction [Tetradecanoylphorbol Acetate results in increased leukocyte migration involved in inflammatory response], in Dermis (PMID 22760862)
- maslinic acid analog inhibits the reaction [Tetradecanoylphorbol Acetate results in increased leukocyte migration involved in inflammatory response], in Dermis, T-Lymphocytes (PMID 26513295)
- maslinic acid inhibits the reaction [Tetradecanoylphorbol Acetate results in increased leukocyte migration involved in inflammatory response], in Dermis, T-Lymphocytes (PMID 26513295)
- Oleanolic Acid inhibits the reaction [Tetradecanoylphorbol Acetate results in increased leukocyte migration involved in inflammatory response], in Dermis, T-Lymphocytes (PMID 26513295)
- Tetradecanoylphorbol Acetate results in increased leukocyte migration involved in inflammatory response, in Dermis, T-Lymphocytes (PMID 26513295)
- Tetradecanoylphorbol Acetate results in increased leukocyte migration involved in inflammatory response, in Ear (PMID 27378624)
- Tetradecanoylphorbol Acetate results in increased leukocyte migration involved in inflammatory response, in Dermis (PMID 22760862, 29458014)
- Ursolic Acid inhibits the reaction [Tetradecanoylphorbol Acetate results in increased leukocyte migration involved in inflammatory response], in Dermis, T-Lymphocytes (PMID 26513295)
- [9,10-Dimethyl-1,2-benzanthracene co-treated with Tetradecanoylphorbol Acetate] affects lipid catabolic process, in Skin (PMID 32662567)
- [[9,10-Dimethyl-1,2-benzanthracene co-treated with Tetradecanoylphorbol Acetate] affects lipid catabolic process] which results in decreased abundance of Thiobarbituric Acid Reactive Substances, in Skin (PMID 32662567)
- beta-elemene inhibits the reaction [[[9,10-Dimethyl-1,2-benzanthracene co-treated with Tetradecanoylphorbol Acetate] affects lipid catabolic process] which results in decreased abundance of Thiobarbituric Acid Reactive Substances], in Skin (PMID 32662567)
- decursin inhibits the reaction [[Tetradecanoylphorbol Acetate results in increased lipid catabolic process] which results in increased abundance of Malondialdehyde], in Ear (PMID 31351099)
- geraniol inhibits the reaction [Tetradecanoylphorbol Acetate results in increased lipid catabolic process], in Skin (PMID 22760862)
- Tetradecanoylphorbol Acetate results in increased lipid catabolic process, in Skin (PMID 22760862)
- Tetradecanoylphorbol Acetate results in increased lipid catabolic process, in Ear (PMID 31351099)
- [Tetradecanoylphorbol Acetate results in increased lipid catabolic process] which results in increased abundance of Malondialdehyde, in Ear (PMID 31351099)
- geraniol inhibits the reaction [Tetradecanoylphorbol Acetate results in increased lipid oxidation], in Skin (PMID 23399806)
- geraniol inhibits the reaction [[Tetradecanoylphorbol Acetate results in increased lipid oxidation] which results in increased abundance of Malondialdehyde], in Skin (PMID 23399806)
- Tetradecanoylphorbol Acetate results in increased lipid oxidation, in Skin (PMID 23399806)
- [Tetradecanoylphorbol Acetate results in increased lipid oxidation] which results in increased abundance of Malondialdehyde, in Skin (PMID 23399806)
- decursin inhibits the reaction [Tetradecanoylphorbol Acetate results in increased macrophage activation], in RAW 264.7 Cells (PMID 31351099)
- Tetradecanoylphorbol Acetate results in increased macrophage activation, in RAW 264.7 Cells (PMID 31351099)
- Tetradecanoylphorbol Acetate results in increased macrophage differentiation, in THP-1 Cells, Monocytes (PMID 35974258)
- geraniol inhibits the reaction [[Tetradecanoylphorbol Acetate results in increased negative regulation of NAD(P)H oxidase activity] which results in decreased NADPH:quinone reductase activity], in Skin (PMID 23399806)
- [Tetradecanoylphorbol Acetate results in increased negative regulation of NAD(P)H oxidase activity] which results in decreased NADPH:quinone reductase activity, in Skin (PMID 23399806)
- 2-tert-butylhydroquinone inhibits the reaction [[Tetradecanoylphorbol Acetate co-treated with Ionomycin] results in increased natural killer cell activation], in Leukocytes (PMID 30171972)
- 2-tert-butylhydroquinone inhibits the reaction [[Tetradecanoylphorbol Acetate co-treated with Ionomycin] results in increased natural killer cell activation], in Spleen, Cells, Cultured (PMID 32702509)
- [2-tert-butylhydroquinone inhibits the reaction [[Tetradecanoylphorbol Acetate co-treated with Ionomycin] results in increased natural killer cell activation]] which results in decreased expression of CD69 protein, in Spleen, Cells, Cultured (PMID 32702509)
- [2-tert-butylhydroquinone inhibits the reaction [[Tetradecanoylphorbol Acetate co-treated with Ionomycin] results in increased natural killer cell activation]] which results in decreased expression of GZMB protein, in Spleen, Cells, Cultured (PMID 32702509)
- [2-tert-butylhydroquinone inhibits the reaction [[Tetradecanoylphorbol Acetate co-treated with Ionomycin] results in increased natural killer cell activation]] which results in decreased expression of IFNG protein, in Spleen, Cells, Cultured (PMID 32702509)
- [2-tert-butylhydroquinone inhibits the reaction [[Tetradecanoylphorbol Acetate co-treated with Ionomycin] results in increased natural killer cell activation]] which results in decreased expression of IL2RA protein, in Spleen, Cells, Cultured (PMID 32702509)
- [2-tert-butylhydroquinone inhibits the reaction [[Tetradecanoylphorbol Acetate co-treated with Ionomycin] results in increased natural killer cell activation]] which results in decreased expression of PRF1 protein, in Spleen, Cells, Cultured (PMID 32702509)
- 2-tert-butylhydroquinone inhibits the reaction [[[Tetradecanoylphorbol Acetate co-treated with Ionomycin] results in increased natural killer cell activation] which results in increased expression of CD69 protein], in Leukocytes (PMID 30171972)
- 2-tert-butylhydroquinone inhibits the reaction [[[Tetradecanoylphorbol Acetate co-treated with Ionomycin] results in increased natural killer cell activation] which results in increased expression of GZMB protein], in Leukocytes (PMID 30171972)
